MNXR186849: reaction in the MetaNetX namespace

Reaction: H(+) (MNXM1) + nucleoside 5'-phosphate (MNXM737906) + 2 phosphate (MNXM9) = Nucleoside-Triphosphates (MNXM588204) + 2 H2O (WATER)
Mass and charge balanced.
Compounds:
- H(+) (MNXM1; mnx:PROTON), H, charge 1, SMILES [H+]
- nucleoside 5'-phosphate (MNXM737906; chebi:16701), C5H9O6P*2, charge 0, SMILES [*][C@@H]1[C@H](O)[C@@H](COP(=O)(O)O)O[C@H]1[*]
- phosphate (MNXM9; chebi:43474), HO4P, charge -2, SMILES [H]OP(=O)([O-])[O-]
- Nucleoside-Triphosphates (MNXM588204; seedM:cpd27687), C5H8O12P3*2, charge -3, SMILES [*][C@@H]1[C@H](O)[C@@H](COP(=O)([O-])OP(=O)([O-])OP(=O)([O-])O)O[C@H]1[*]
- H2O (WATER; mnx:WATER), H2O, charge 0, SMILES [H]O[H]

The same reaction in each source database:
- ModelSEED rxn46388: 2 H2O + Nucleoside-Triphosphates = 2 Phosphate + 3 H+ + Nucleoside-Monophosphates
